ATL1 (atlastin GTPase 1)
Signalling relations curated in SPIKE. Organism: Homo sapiens.

Upstream: CREB1 activates (+) ATL1 by transcription regulation [Sherman 2010, PMID 20864035]